Reaction: monacolin L carboxylate (MNXM145623) + Flavin (MNXM729101) + 2 H2O (WATER) = dihydromonacolin L carboxylate (MNXM145633) + Reduced flavin (MNXM728242) + O2 (MNXM735438)
Not balanced or not checked.
Compounds:
- monacolin L carboxylate (MNXM145623; chebi:79044), C19H29O4, charge -1, SMILES C[C@H]1C=C2C=C[C@H](C)[C@H](CC[C@@H](O)C[C@@H](O)CC(=O)[O-])[C@H]2CC1
- Flavin (MNXM729101; seedM:cpd11630), C12H9N4O2*, charge 0, SMILES [*]N1C2=CC(C)=C(C)C=C2N=C2C(=O)NC(=O)N=C21
- H2O (WATER; mnx:WATER), H2O, charge 0, SMILES [H]O[H]
- dihydromonacolin L carboxylate (MNXM145633; chebi:79031), C19H31O4, charge -1, SMILES C[C@@H]1CC[C@@H]2[C@@H](CC[C@@H](O)C[C@@H](O)CC(=O)[O-])[C@@H](C)C=C[C@H]2C1
- Reduced flavin (MNXM728242; seedM:cpd21035), C12H11N4O2*, charge 0, SMILES [*]N1C2=CC(C)=C(C)C=C2NC2C(=O)NC(=O)N=C21
- O2 (MNXM735438; chebi:15379), O2, charge 0, SMILES O=O

The same reaction in each source database:
- ModelSEED: O2 + Reduced flavin + dihydromonacolin L acid = 2 H2O + H+ + Flavin + monacolin L acid

Names: dihydromonacolin L hydroxylase
EC numbers: 1.14.14.124 (dihydromonacolin L hydroxylase)
Source identifiers: ModelSEED rxn42993
MetaNetX MNXR184903
